Palmitoylcarnitine
Oryzias latipes, Comparative Toxicogenomics Database, MeSH D010172

Effects on cell and tissue processes:
- [bisphenol A affects carnitine metabolic process] which results in decreased abundance of Palmitoylcarnitine, in Ovary (PMID 37581432)
